Relations of Homo sapiens OR2T10 in Comparative Toxicogenomics Database, through Pathway Commons

OR2T10 is affected by 4-nonylphenol [PMID 23626723]; 4-tert-octylphenol [PMID 23626723]; sodium arsenite [PMID 29301061]; valproic acid [PMID 29154799].